Curated chemical-gene interactions, Comparative Toxicogenomics Database
Organism: Homo sapiens

Interactions in context:
- POLB protein binds to and results in increased metabolism of the compound (PMID 28862449)

Effects on cell and tissue processes:
- [POLB protein binds to and results in increased metabolism of the compound] which results in increased DNA modification (PMID 28862449)

Compound: fluorodeoxyuridine triphosphate (MeSH C522804)
